MNXR131089: 4alpha-methylsterol monooxygenase

Reaction: NADH (MNXM10) + 5alpha-Cholest-7-ene-3-one-4alpha-carbaldehyde (MNXM166584) + O2 (MNXM735438) = CO2 (MNXM13) + 5alpha-cholest-7-en-3-one (MNXM741681) + NAD(+) (MNXM8) + H2O (WATER)
Not balanced or not checked.
Compounds:
- NADH (MNXM10; chebi:57945), C21H27N7O14P2, charge -2, SMILES NC(=O)C1=CN([C@@H]2O[C@H](COP(=O)([O-])OP(=O)([O-])OC[C@H]3O[C@@H](N4C=NC5=C4N=CN=C5N)[C@H](O)[C@@H]3O)[C@@H](O)[C@H]2O)C=CC1
- 5alpha-Cholest-7-ene-3-one-4alpha-carbaldehyde (MNXM166584; sabiorkM:27379)
- O2 (MNXM735438; chebi:15379), O2, charge 0, SMILES O=O
- CO2 (MNXM13; chebi:16526), CO2, charge 0, SMILES O=C=O
- 5alpha-cholest-7-en-3-one (MNXM741681; chebi:71550), C27H44O, charge 0, SMILES CC(C)CCC[C@@H](C)[C@H]1CC[C@H]2C3=CC[C@H]4CC(=O)CC[C@]4(C)[C@H]3CC[C@]12C
- NAD(+) (MNXM8; chebi:57540), C21H26N7O14P2, charge -1, SMILES NC(=O)C1=CC=C[N+]([C@@H]2O[C@H](COP(=O)([O-])OP(=O)([O-])OC[C@H]3O[C@@H](N4C=NC5=C4N=CN=C5N)[C@H](O)[C@@H]3O)[C@@H](O)[C@H]2O)=C1
- H2O (WATER; mnx:WATER), H2O, charge 0, SMILES [H]O[H]
EC numbers: 1.14.18.9 (4alpha-methylsterol monooxygenase)

The same reaction in each source database:
- SABIO-RK 12114: NADH + H+ + O2 + 5alpha-Cholest-7-ene-3-one-4alpha-carbaldehyde = NAD+ + H2O + CO2 + 5alpha-Cholest-7-en-3-one
